Organism: Homo sapiens
Source: OmniPath curated transcription factor targets

Targets, with the resources that list them (1):
- PIM2 (Pim-2 proto-oncogene, serine/threonine kinase): CollecTRI, SIGNOR; PMID 24403608

Transcription factor: FOXN3 (forkhead box N3)
